EC 6.1.1.21: histidine-tRNA ligase (BRENDA) (part 2 of 3)
Reaction: ATP + L-histidine + tRNAHis = AMP + diphosphate + L-histidyl-tRNAHis

Freist, W.; Verhey, J.F.; Ruhlmann, A.; Gauss, D.H.; Arnez, J.G. Histidyl-tRNA synthetase (1999), Biol. Chem., 380, 623-646.
Organisms: Archaeoglobus fulgidus, Caenorhabditis elegans, Escherichia coli, Haemophilus influenzae, Helicobacter pylori, Homo sapiens, Mesocricetus auratus, Methanocaldococcus jannaschii, Mus musculus, Mycobacterium leprae, Mycobacterium tuberculosis, Mycobacterium tuberculosis H37Rv, Mycoplasma genitalium, Mycoplasma pneumoniae, Oryza sativa, Porphyra purpurea, Saccharomyces cerevisiae, Salmonella enterica subsp. enterica serovar Typhimurium, Streptococcus dysgalactiae subsp. equisimilis, Synechococcus sp., Synechocystis sp., Takifugu rubripes, Thermus thermophilus
Protein: hisS (O28631) [Archaeoglobus fulgidus]; hars-1 (P34183) [Caenorhabditis elegans]; hisS (P60906) [Escherichia coli]; hisS (P43823) [Haemophilus influenzae]; hisS (P56455) [Helicobacter pylori]; HARS1 (P12081), HARS2 (P49590) [Homo sapiens]; HARS1 (P07178) [Mesocricetus auratus]; hisS (Q58406) [Methanocaldococcus jannaschii]; Hars1 (Q61035) [Mus musculus]; hisS (P46696) [Mycobacterium leprae]; hisS (P9WFV5) [Mycobacterium tuberculosis, Mycobacterium tuberculosis H37Rv]; hisS (P47281) [Mycoplasma genitalium]; hisS (P75069) [Mycoplasma pneumoniae]; Os05g0150900 (P93422) [Oryza sativa]; hisS (P51348) [Porphyra purpurea]; HTS1 (P07263) [Saccharomyces cerevisiae]; hisS (O52765) [Salmonella enterica subsp. enterica serovar Typhimurium]; hisS (P30053) [Streptococcus dysgalactiae subsp. equisimilis]; hisZ (Q55267) [Synechococcus sp.]; hisS (Q55653) [Synechocystis sp.]; hars1 (P70076) [Takifugu rubripes]; hisS (P56194) [Thermus thermophilus]
Reaction and mechanism: ATP + L-histidine + tRNAHis = AMP + diphosphate + L-histidyl-tRNAHis (2-step mechanism, elucidation of structure-activity relationship, the N-terminal catalytic domain contains the six-stranded antiparallel beta-sheet and the three motifs characteristics of class II aaRS, a HisRS-specific helical domain inserted between motifs 2 and 3 that may contact the acceptor stem of the tRNA, a C-terminal alpha/beta domain may be involved in the recognition of the anticodon stem and loop of tRNAHis) [Escherichia coli, Thermus thermophilus]
Natural substrates and products: ATP + L-histidine + tRNAHis => AMP + diphosphate + L-histidyl-tRNAHis [Oryza sativa, Mycoplasma pneumoniae, Mycoplasma genitalium, Mycobacterium tuberculosis, Mycobacterium leprae, Mus musculus, Methanocaldococcus jannaschii, Porphyra purpurea, Saccharomyces cerevisiae, Salmonella enterica subsp. enterica serovar Typhimurium, Streptococcus dysgalactiae subsp. equisimilis, Synechococcus sp., Synechocystis sp., Homo sapiens, Helicobacter pylori, Haemophilus influenzae, Takifugu rubripes, Caenorhabditis elegans, Mesocricetus auratus, Archaeoglobus fulgidus, Mycobacterium tuberculosis H37Rv]; ATP + L-histidine + tRNAHis => AMP + diphosphate + L-histidyl-tRNAHis (the enzyme is involved in several regulatory mechanisms of the cell metabolism) [Escherichia coli, Thermus thermophilus]; the enzyme can act as an important antigen in autoimmune diseases such as rheumatic arthritis or myositis [Escherichia coli, Thermus thermophilus]
Substrates and products: ATP + L-histidine + tRNAHis => AMP + diphosphate + L-histidyl-tRNAHis [Escherichia coli, Thermus thermophilus]
Cofactors: ATP [Escherichia coli, Thermus thermophilus]
Localisation: chloroplast [Porphyra purpurea]
Subunits: x * 41100, amino acid sequence determination [Mycobacterium tuberculosis]; x * 46600, amino acid sequence determination [Synechococcus sp.]; x * 47100, amino acid sequence determination [Thermus thermophilus]; x * 47300, amino acid sequence determination [Mycoplasma pneumoniae]; x * 47800, amino acid sequence determination [Streptococcus dysgalactiae subsp. equisimilis]; x * 48300, amino acid sequence determination [Mycoplasma genitalium, Methanocaldococcus jannaschii]; x * 48800, amino acid sequence determination [Mycobacterium leprae]; x * 49200, amino acid sequence determination [Synechocystis sp.]; x * 49800, amino acid sequence determination [Porphyra purpurea]; x * 55300, amino acid sequence determination [Oryza sativa]; x * 57400, amino acid sequence determination [Mus musculus, Homo sapiens]; x * 60000, amino acid sequence determination [Saccharomyces cerevisiae]; dimer (2 * 40000, dimeric quarternary structure) [Salmonella enterica subsp. enterica serovar Typhimurium]; dimer (2 * 46900, fully purified native enzyme) [Escherichia coli]; dimer (2 * 55000, dimeric quarternary structure) [Homo sapiens]; domain organization [Escherichia coli, Thermus thermophilus]
Molecular weight: 40000 Da (2 * 40000, dimeric quarternary structure) [Salmonella enterica subsp. enterica serovar Typhimurium]; 41100 Da (x * 41100, amino acid sequence determination) [Mycobacterium tuberculosis]; 46600 Da (x * 46600, amino acid sequence determination) [Synechococcus sp.]; 46900 Da (2 * 46900, fully purified native enzyme) [Escherichia coli]; 47100 Da (x * 47100, amino acid sequence determination) [Thermus thermophilus]; 47300 Da (x * 47300, amino acid sequence determination) [Mycoplasma pneumoniae]; 47800 Da (x * 47800, amino acid sequence determination) [Streptococcus dysgalactiae subsp. equisimilis]; 48300 Da (x * 48300, amino acid sequence determination) [Mycoplasma genitalium, Methanocaldococcus jannaschii]; 48800 Da (x * 48800, amino acid sequence determination) [Mycobacterium leprae]; 49200 Da (x * 49200, amino acid sequence determination) [Synechocystis sp.]; 49800 Da (x * 49800, amino acid sequence determination) [Porphyra purpurea]; 55000 Da (2 * 55000, dimeric quarternary structure) [Homo sapiens]; 55300 Da (x * 55300, amino acid sequence determination) [Oryza sativa]; 57400 Da (x * 57400, amino acid sequence determination) [Mus musculus, Homo sapiens]; 60000 Da (x * 60000, amino acid sequence determination) [Saccharomyces cerevisiae]; 85000 Da [Escherichia coli]; 120000 Da [Homo sapiens]
Stability: stabilization of the isolated enzyme by hemoglobin and hematin [Homo sapiens]
Crystal structure: crystal structure analysis [Escherichia coli, Thermus thermophilus]
Cloning: overexpression [Escherichia coli]
Purification: 5110fold [Homo sapiens]; 800fold to 95% purity [Salmonella enterica subsp. enterica serovar Typhimurium]; partially 351fold, fully 820fold purified, recombinant from overexpression in large scale [Escherichia coli]
Names used: HisRS [Oryza sativa, Mycoplasma pneumoniae, Mycoplasma genitalium, Mycobacterium tuberculosis, Mycobacterium leprae, Mus musculus, Methanocaldococcus jannaschii, Porphyra purpurea, Saccharomyces cerevisiae, Homo sapiens, Salmonella enterica subsp. enterica serovar Typhimurium, Streptococcus dysgalactiae subsp. equisimilis, Synechococcus sp., Synechocystis sp., Helicobacter pylori, Haemophilus influenzae, Takifugu rubripes, Caenorhabditis elegans, Mesocricetus auratus, Archaeoglobus fulgidus, Escherichia coli, Thermus thermophilus]; Histidine translase [Oryza sativa, Mycoplasma pneumoniae, Mycoplasma genitalium, Mycobacterium tuberculosis, Mycobacterium leprae, Mus musculus, Methanocaldococcus jannaschii, Porphyra purpurea, Saccharomyces cerevisiae, Homo sapiens, Salmonella enterica subsp. enterica serovar Typhimurium, Streptococcus dysgalactiae subsp. equisimilis, Synechococcus sp., Synechocystis sp., Helicobacter pylori, Haemophilus influenzae, Takifugu rubripes, Caenorhabditis elegans, Mesocricetus auratus, Archaeoglobus fulgidus, Escherichia coli, Thermus thermophilus]; histidine-tRNA ligase [Oryza sativa, Mycoplasma pneumoniae, Mycoplasma genitalium, Mycobacterium tuberculosis, Mycobacterium leprae, Mus musculus, Methanocaldococcus jannaschii, Porphyra purpurea, Saccharomyces cerevisiae, Homo sapiens, Salmonella enterica subsp. enterica serovar Typhimurium, Streptococcus dysgalactiae subsp. equisimilis, Synechococcus sp., Synechocystis sp., Helicobacter pylori, Haemophilus influenzae, Takifugu rubripes, Caenorhabditis elegans, Mesocricetus auratus, Archaeoglobus fulgidus, Escherichia coli, Thermus thermophilus]; histidine-tRNA ligase homolog [Oryza sativa, Mycoplasma pneumoniae, Mycoplasma genitalium, Mycobacterium tuberculosis, Mycobacterium leprae, Mus musculus, Methanocaldococcus jannaschii, Porphyra purpurea, Saccharomyces cerevisiae, Homo sapiens, Salmonella enterica subsp. enterica serovar Typhimurium, Streptococcus dysgalactiae subsp. equisimilis, Synechococcus sp., Synechocystis sp., Helicobacter pylori, Haemophilus influenzae, Takifugu rubripes, Caenorhabditis elegans, Mesocricetus auratus, Archaeoglobus fulgidus, Escherichia coli, Thermus thermophilus]; Histidyl-transfer ribonucleate synthetase [Oryza sativa, Mycoplasma pneumoniae, Mycoplasma genitalium, Mycobacterium tuberculosis, Mycobacterium leprae, Mus musculus, Methanocaldococcus jannaschii, Porphyra purpurea, Saccharomyces cerevisiae, Homo sapiens, Salmonella enterica subsp. enterica serovar Typhimurium, Streptococcus dysgalactiae subsp. equisimilis, Synechococcus sp., Synechocystis sp., Helicobacter pylori, Haemophilus influenzae, Takifugu rubripes, Caenorhabditis elegans, Mesocricetus auratus, Archaeoglobus fulgidus, Escherichia coli, Thermus thermophilus]; Histidyl-tRNA synthetase [Oryza sativa, Mycoplasma pneumoniae, Mycoplasma genitalium, Mycobacterium tuberculosis, Mycobacterium leprae, Mus musculus, Methanocaldococcus jannaschii, Porphyra purpurea, Saccharomyces cerevisiae, Homo sapiens, Salmonella enterica subsp. enterica serovar Typhimurium, Streptococcus dysgalactiae subsp. equisimilis, Synechococcus sp., Synechocystis sp., Helicobacter pylori, Haemophilus influenzae, Takifugu rubripes, Caenorhabditis elegans, Mesocricetus auratus, Archaeoglobus fulgidus, Escherichia coli, Thermus thermophilus]; HRS [Escherichia coli, Thermus thermophilus]; Jo-1 [Oryza sativa, Mycoplasma pneumoniae, Mycoplasma genitalium, Mycobacterium tuberculosis, Mycobacterium leprae, Mus musculus, Methanocaldococcus jannaschii, Porphyra purpurea, Saccharomyces cerevisiae, Homo sapiens, Salmonella enterica subsp. enterica serovar Typhimurium, Streptococcus dysgalactiae subsp. equisimilis, Synechococcus sp., Synechocystis sp., Helicobacter pylori, Haemophilus influenzae, Takifugu rubripes, Caenorhabditis elegans, Mesocricetus auratus, Archaeoglobus fulgidus, Escherichia coli, Thermus thermophilus]; Jo-1 antigen [Oryza sativa, Mycoplasma pneumoniae, Mycoplasma genitalium, Mycobacterium tuberculosis, Mycobacterium leprae, Mus musculus, Methanocaldococcus jannaschii, Porphyra purpurea, Saccharomyces cerevisiae, Homo sapiens, Salmonella enterica subsp. enterica serovar Typhimurium, Streptococcus dysgalactiae subsp. equisimilis, Synechococcus sp., Synechocystis sp., Helicobacter pylori, Haemophilus influenzae, Takifugu rubripes, Caenorhabditis elegans, Mesocricetus auratus, Archaeoglobus fulgidus, Escherichia coli, Thermus thermophilus]
Names used: Synthetase, histidyl-transfer ribonucleate [Oryza sativa, Mycoplasma pneumoniae, Mycoplasma genitalium, Mycobacterium tuberculosis, Mycobacterium leprae, Mus musculus, Methanocaldococcus jannaschii, Porphyra purpurea, Saccharomyces cerevisiae, Homo sapiens, Salmonella enterica subsp. enterica serovar Typhimurium, Streptococcus dysgalactiae subsp. equisimilis, Synechococcus sp., Synechocystis sp., Helicobacter pylori, Haemophilus influenzae, Takifugu rubripes, Caenorhabditis elegans, Mesocricetus auratus, Archaeoglobus fulgidus, Escherichia coli, Thermus thermophilus]

Akashi, K.; Grandjean, O.; Small, I. Potential dual targeting of an Arabidopsis archaebacterial-like histidyl-tRNA synthetase to mitochondria and chloroplasts (1998), FEBS Lett., 431, 39-44.
Organisms: Arabidopsis thaliana
Protein: At3g46100 (O82413) (isozyme HRS1)
Natural substrates and products: ATP + L-histidine + tRNAHis -> AMP + diphosphate + L-histidyl-tRNAHis
Cofactors: ATP
Localisation: chloroplast (trageting sequence on the N-terminal extension); mitochondrion (targeting sequence on the N-terminal extension)
Variants: construction of GFP-fusion proteins with the first 71 amino acids of the enzyme sequence, transformation of and expression in Nicotiana tabacum protoplasts, functional targeting to the mitochondria and chloroplasts of tobacco
Cloning: DNA sequence determination and analysis, phylogenetic development
Names used: HisRS; Histidine translase; histidine-tRNA ligase; histidine-tRNA ligase homolog; Histidyl-transfer ribonucleate synthetase; Histidyl-tRNA synthetase; HRS; Jo-1; Jo-1 antigen; Synthetase, histidyl-transfer ribonucleate

Howard, O.M.; Dong, H.F.; Yang, D.; Raben, N.; Nagaraju, K.; Rosen, A.; Casciola-Rosen, L.; Hartlein, M.; Kron, M.; Yiadom, K.; Dwivedi, S.; Plotz, P.H.; Oppenheim, J.J. Histidyl-tRNA synthetase and asparaginyl-tRNA synthetase, autoantigens in myositis, activate chemokine receptors on T lymphocytes and immature dendritic cells (2002), J. Exp. Med., 196, 781-791.
Organisms: Homo sapiens
Protein: His-tagged recombinant deletion mutant lacking the N-terminal 60 amino acid resdiues and His-tagged recombinant N-terminal part comprising residues 1-48
Natural substrates and products: ATP + L-histidine + tRNAHis -> AMP + diphosphate + L-histidyl-tRNAHis; determination of enzyme-induced chemotactic activity of human cells, e.g. leukocytes and primary neutrophils, to the enzyme
Cofactors: ATP
Names used: HisRS; Histidine translase; histidine-tRNA ligase; histidine-tRNA ligase homolog; Histidyl-transfer ribonucleate synthetase; Histidyl-tRNA synthetase; Jo-1; Jo-1 antigen; Synthetase, histidyl-transfer ribonucleate

Felden, B.; Giege, R. Resected RNA pseudoknots and their recognition by histidyl-tRNA synthetase (1998), Proc. Natl. Acad. Sci. USA, 95, 10431-10436.
Organisms: Saccharomyces cerevisiae
Reaction and mechanism: ATP + L-histidine + tRNAHis = AMP + diphosphate + L-histidyl-tRNAHis (N73 is a discriminator base involved in histidylation activity, substrate recognition mechanism)
Natural substrates and products: ATP + L-histidine + tRNAHis -> AMP + diphosphate + L-histidyl-tRNAHis
Substrates and products: ATP + L-histidine + minimalist RNA structures in a resected pseudoknot fold -> AMP + diphosphate + L-histidyl-tRNAHis (specifically recognized substrate, derived from tyrosine-accepting tRNA-like domain of brome mosaic virus RNA); ATP + L-histidine + tyrosine-accepting tRNA-like domain of brome mosaic virus RNA -> AMP + diphosphate + L-histidyl-tyrosine-accepting tRNA-like domain of brome mosaic virus RNA (specifically recognized substrate); substrate specificty, overview
Cofactors: ATP
pH optimum: 8.1 (assay at)
Temperature optimum: 15 °C
Names used: HisRS; Histidine translase; histidine-tRNA ligase; histidine-tRNA ligase homolog; Histidyl-transfer ribonucleate synthetase; Histidyl-tRNA synthetase; Jo-1; Jo-1 antigen; Synthetase, histidyl-transfer ribonucleate

Guth, E.; Connolly, S.H.; Bovee, M.; Francklyn, C.S. A substrate-assisted concerted mechanism for aminoacylation by a class II aminoacyl-tRNA synthetase (2005), Biochemistry, 44, 3785-3794.
Organisms: Escherichia coli
Protein: hisS (P60906)
Reaction and mechanism: ATP + L-histidine + tRNAHis = AMP + diphosphate + L-histidyl-tRNAHis (substrate-assisted concerted mechanism, rate of aminoacyl transfer is independent of the interaction between the carboxamide group of Q127 and the alpha-carboxylate carbon)
Substrates and products: ATP + L-histidine + tRNAHis -> AMP + diphosphate + L-histidyl-tRNAHis
KM: 0.00017 mM for tRNAHis (mutant E83Q, pH 7.5, 37°C); 0.00034 mM for tRNAHis (wild-type, pH 7.5, 37°C); 0.00048 mM for tRNAHis (mutant Q127A, pH 7.5, 37°C); 0.0033 mM for tRNAHis (mutant R159H, pH 7.5, 37°C); 0.00515 mM for tRNAHis (mutant E83A, pH 7.5, 37°C)
kcat: 0.0004 s-1 for tRNAHis (mutant E83A, pH 7.5, 37°C); 0.0006 s-1 for tRNAHis (mutant R159H, pH 7.5, 37°C); 0.01 s-1 for tRNAHis (mutant E83Q, pH 7.5, 37°C); 0.048 s-1 for tRNAHis (mutant Q127A, pH 7.5, 37°C); 2.02 s-1 for tRNAHis (wild-type, pH 7.5, 37°C)
Variants: E83A (15fold increase in Km-value, decrease in kcat-value); E83Q (2fold decrease in Km-value, decrease in kcat-value); Q127A (decrease in kcat-value); R259H (10fold increase in Km-value, decrease in kcat-value)

Rosen, A.E.; Musier-Forsyth, K. Recognition of G-1:C73 atomic groups by Escherichia coli histidyl-tRNA synthetase (2004), J. Am. Chem. Soc., 126, 64-65.
Organisms: Escherichia coli
Reaction and mechanism: ATP + L-histidine + tRNAHis = AMP + diphosphate + L-histidyl-tRNAHis (the major groove amine of C73 and the 6-keto oxygen of G-1 of tRNAHis participate in hydrogen bonding with histidine-tRNA ligase, while the 5'-monophosphate provides necessary electrostatic interactions with the positive residues of enzyme active site)

Kamei, H. Intracellular localization of histidyl-tRNA synthetase/Jo-1 antigen in T24 cells and some other cells (2004), J. Autoimmun., 22, 201-210.
Organisms: Homo sapiens
Protein: expression in T24 cell, HeLa cell and L6 cell
Localisation: cytoplasm (sole localization of enzyme-green fluorescent protein or green fluorescent protein-enzyme construct in T24 cell, HeLa cell and L6 cell)
Cloning: expression as enzyme-green fluorescent protein or as green fluorescent protein-enzyme construct
Application: medicine (patients suffering from autoimmune-disease myositis develop antibodies against a histidyl-tRNA synthetase. Cytoplasm is the sole localization of enzyme-green fluorescent protein or green fluorescent protein-enzyme construct in T24 cell, HeLa cell and L6 cell)

Levine, S.M.; Raben, N.; Xie, D.; Askin, F.B.; Tuder, R.; Mullins, M.; Rosen, A.; Casciola-Rosen, L.A. Novel conformation of histidyl-transfer RNA synthetase in the lung: the target tissue in Jo-1 autoantibody-associated myositis (2007), Arthritis Rheum., 56, 2729-2739.
Organisms: Homo sapiens
Protein: Jo-1-positive patients with myositis
Natural substrates and products: ATP + L-histidine + tRNAHis -> AMP + diphosphate + L-histidinyl-tRNAHis (strong association of autoantibodies, specificity recognizing the enzyme's granzyme B binding site of the lung enzyme, to HisRS with interstitial lung disease in patients with myositis)
Substrates and products: ATP + L-histidine + tRNAHis -> AMP + diphosphate + L-histidinyl-tRNAHis
Cofactors: ATP
Metals and ions: Mg2+
Source tissue: lung
Post-translational modification: proteolytic modification (lung HisRS cleavage by the cytotoxic lymphocyte serine protease granzyme B in vitro at LGPD48, caspase 6, which shares a tetrapeptide specificity similar to that of granzyme B, cleaves HisRS, producing a fragment of similar size, but cleavage sites are nonoverlapping)
Variants: D48A (site-directed mutagenesis, the mutant is cleaved by caspase-6, but not by granzyme B); HisRS granzyme B site mapping using site-directed mutagenesis
Names used: HisRS; histidyl-transfer RNA synthetase; Jo-1

Chardonnet, S.; Decottignies, P.; Amar, L.; Le Caer, J.P.; Davis, S.; Laroche, S.; Le Marechal, P. New mortalin and histidyl tRNA synthetase isoforms point out a pitfall in proteomic analysis of Egr1 genetically modified mice (2007), Proteomics, 7, 289-298.
Organisms: Mus musculus
Protein: Egr1 genetically modified mice, several isozymes through allelic difference of HisRS between 129/Sv and C57Bl/6J strains
Natural substrates and products: ATP + L-histidine + tRNAHis -> AMP + diphosphate + L-histidinyl-tRNAHis
Cofactors: ATP
Metals and ions: Mg2+
Variants: construction of Egr1 null or defect mutants affects HisRS genes, Egr1, Zif268, is an immediate early gene encoding an inducible transcription factor involved in synaptic plasticity and several forms of memory in rodents, allelic differences between mouse strains can introduce variations in differential proteomic analyses of genetically modified organisms
Cloning: DNA and amino acid sequence determination and analysis of HisRS gene variants, HisRS genes, which map closely to the Egr1 locus, have conserved the 129/Sv haplotype despite numerous back-crossing of the null mice progeny with C57Bl/6J animals, genetic analysis of isozymes of HisRS encoded by the 129/Sv haplotype, allelic difference for mortalin and HisRS between 129/Sv and C57Bl/6J strains, overview
Names used: HisRS; histidyl-transfer RNA synthetase

Rosen, A.E.; Brooks, B.S.; Guth, E.; Francklyn, C.S.; Musier-Forsyth, K. Evolutionary conservation of a functionally important backbone phosphate group critical for aminoacylation of histidine tRNAs (2006), RNA, 12, 1315-1322.
Organisms: Escherichia coli, Saccharomyces cerevisiae
Natural substrates and products: ATP + L-histidine + tRNAHis -> AMP + diphosphate + L-histidinyl-tRNAHis [Escherichia coli, Saccharomyces cerevisiae]
Substrates and products: ATP + L-histidine + RNA microhelix -> ? [Escherichia coli, Saccharomyces cerevisiae]; ATP + L-histidine + tRNAHis -> AMP + diphosphate + L-histidinyl-tRNAHis (all histidine tRNA molecules have an extra nucleotide, G-1, at the 59 end of the acceptor stem, G-1:C73 base pair binding analysis of the yeast enzyme) [Saccharomyces cerevisiae]; ATP + L-histidine + tRNAHis -> AMP + diphosphate + L-histidinyl-tRNAHis (all histidine tRNA molecules have an extra nucleotide, G-1, at the 59 end of the acceptor stem, importance of the G-1:C73 base pair to tRNAHisc, identity, specifically the 59-monophosphate of G-1 and the major groove amine of C73 are recognized by the enzyme of Escherichia coli stabilizing the reaction transition state) [Escherichia coli]; binding of a chemically synthesized 24-nucleotide RNA microhelix, which recapitulates the acceptor stem of Escherichia coli tRNAHis, functional group analysis, overview [Escherichia coli]; binding of a chemically synthesized 24-nucleotide RNA microhelix, which recapitulates the acceptor stem of Saccharomyces cervisiae tRNAHis, functional group analysis, overview [Saccharomyces cerevisiae]
Cofactors: ATP [Escherichia coli, Saccharomyces cerevisiae]
Metals and ions: Mg2+ [Escherichia coli, Saccharomyces cerevisiae]
KM: 0.00014 mM for tRNAHis (pH 8.0, 37°C, aminoacylation) [Saccharomyces cerevisiae]; 0.0038 mM for RNA microhelix (pH 8.0, 37°C, aminoacylation) [Escherichia coli]; 0.009 mM for L-histidine (pH 8.0, 37°C, diphosphate exchange) [Saccharomyces cerevisiae]; 0.03 mM for L-histidine (pH 8.0, 37°C, diphosphate exchange) [Escherichia coli]; 0.034 mM for tRNAHis (pH 8.0, 37°C, aminoacylation) [Escherichia coli]; 0.124 mM for RNA microhelix (pH 8.0, 37°C, aminoacylation) [Saccharomyces cerevisiae]; 0.5 mM for ATP (pH 8.0, 37°C, diphosphate exchange) [Saccharomyces cerevisiae]; 0.89 mM for ATP (pH 8.0, 37°C, diphosphate exchange) [Escherichia coli]
kcat: 0.0013 s-1 for RNA microhelix (pH 8.0, 37°C, aminoacylation) [Saccharomyces cerevisiae]; 0.024 s-1 for RNA microhelix (pH 8.0, 37°C, aminoacylation) [Escherichia coli]; 0.42 s-1 for tRNAHis (pH 8.0, 37°C, aminoacylation) [Saccharomyces cerevisiae]; 1.71 s-1 for tRNAHis (pH 8.0, 37°C, aminoacylation) [Escherichia coli]; 40 s-1 for ATP (pH 8.0, 37°C, diphosphate exchange) [Saccharomyces cerevisiae]; 40 s-1 for L-histidine (pH 8.0, 37°C, diphosphate exchange) [Saccharomyces cerevisiae]; 130 s-1 for ATP (pH 8.0, 37°C, diphosphate exchange) [Escherichia coli]; 130 s-1 for L-histidine (pH 8.0, 37°C, diphosphate exchange) [Escherichia coli]
Variants: mutational study of the 1:73 base pair recognition by yeats HisRS using two chemically synthesized 24-nucleotide RNA microhelices, overview [Saccharomyces cerevisiae]
pH optimum: 7.5 (aminoacylation assay at) [Escherichia coli, Saccharomyces cerevisiae]; 8 (diphosphate exchange assay at) [Escherichia coli, Saccharomyces cerevisiae]
Temperature optimum: 30 °C (aminoacylation assay at) [Escherichia coli, Saccharomyces cerevisiae]; 37 °C (diphosphate exchange assay at) [Escherichia coli, Saccharomyces cerevisiae]
Names used: HisRS [Escherichia coli, Saccharomyces cerevisiae]; histidyl-transfer RNA synthetase [Escherichia coli, Saccharomyces cerevisiae]

Wegner, N.; Wait, R.; Venables, P.J. Evolutionarily conserved antigens in autoimmune disease: Implications for an infective aetiology (2008), Int. J. Biochem. Cell Biol., 41, 390-397.
Organisms: Homo sapiens
Names used: Histidyl-tRNA synthetase

Polosa, R.; Di Mauro, C.; Spampinato, B.; Castelli, L.; DAmico, G.; Edwards, C.J.; Russo, C. A patient with antihistidyl-tRNA synthetase positive polymyositis presenting as acute respiratory distress syndrome (2008), J. Clin. Rheumatol., 14, 219-221.
Organisms: Homo sapiens
Names used: antihistidyl-tRNA synthetase

Ardell, D.H.; Andersson, S.G. TFAM detects co-evolution of tRNA identity rules with lateral transfer of histidyl-tRNA synthetase (2006), Nucleic Acids Res., 34, 893-904.
Organisms: Ruegeria pomeroyi
Protein: hisS (Q5LVN3)
Substrates and products: TFAM, an automated, statistical method to classify the identity of tRNAs. TFAM is an effective tool for the bioinformatics, comparative genomics and evolutionary study of tRNA identity
Names used: HisRS; Histidyl-tRNA synthetase

Guth, E.; Farris, M.; Bovee, M.; Francklyn, C.S. Asymmetric amino acid activation by class II histidyl-tRNA synthetase from Escherichia coli (2009), J. Biol. Chem., 284, 20753-20762.
Organisms: Escherichia coli
Protein: hisS (P60906)
Natural substrates and products: ATP + L-histidine + tRNAHis -> AMP + diphosphate + L-histidyl-tRNAHis
Cofactors: ATP
Variants: C88V/C196S/C241L (denoted as clHisRS, can not be labeled with maleimide probes); L276C clHisRS (an additional cysteine is introduced at a solvent-accessible position proximal to substrate binding sites); L402C clHisRS (an additional cysteine is introduced at a solvent-accessible position proximal to substrate binding sites); MDCC-HisRS (fluorescently labeled version of HisRS, conjugated with 7-diethylamino-3-((((2-maleimidyl)ethyl)amino)carbonyl)-coumarin, MDCC, to a cysteine introduced at residue 212, located in the insertion domain); N212C clHisRS (an additional cysteine is introduced at a solvent-accessible position proximal to substrate binding sites); N368C clHisRS (an additional cysteine is introduced at a solvent-accessible position proximal to substrate binding sites)
Cloning: the vectors pWY30 anf pQE30 are used
Purification: employing Q-Sepharose and hydroxyapatite chromatography, by utilizing the His-tag
Application: analysis (alternating catalysis requires a mechanism for coupling events between active sites, presumably through conformational changes propagated between these active sites, a version of HisRS is developed that features the site-specific incorporation of extrinsic environmentally sensitive fluorescent probes, allowing the adenylation reaction to be followed by stopped-flow fluorometry)
Names used: Histidyl-tRNA synthetase

Merritt, E.A.; Arakaki, T.L.; Gillespie, J.R.; Larson, E.T.; Kelley, A.; Mueller, N.; Napuli, A.J.; Kim, J.; Zhang, L.; Verlinde, C.L.; Fan, E.; Zucker, F.; Buckner, F.S.; van Voorhis, W.C.; Hol, W.G. Crystal structures of trypanosomal histidyl-tRNA synthetase illuminate differences between eukaryotic and prokaryotic homologs (2010), J. Mol. Biol., 397, 481-494.
Organisms: Trypanosoma brucei, Trypanosoma cruzi
Protein: Q4DA54 (residues 44-477) [Trypanosoma brucei]; Q4DA54 (residues 45-478) [Trypanosoma cruzi]
Natural substrates and products: ATP + L-histidine + tRNAHis -> AMP + diphosphate + L-histidyl-tRNAHis [Trypanosoma brucei, Trypanosoma cruzi]
Cofactors: ATP [Trypanosoma brucei, Trypanosoma cruzi]
Inhibitors (-): RNAi [Trypanosoma brucei]
Crystal structure: the structure of histidyl-tRNA synthetase in complex with L-histidine is determined to a resolution of 1.8 A , in complex with histidyl-adenosinemonophosphate to a resolution of 3.05 A [Trypanosoma cruzi]; the structure of histidyl-tRNA synthetase is determined to a resolution of 2.7 A [Trypanosoma brucei]
Cloning: the full-length and a truncated variant is cloned into the Escherichia coli expression vector AVA0421 derived from vector pET14b [Trypanosoma brucei, Trypanosoma cruzi]
Purification: by a Ni-NTA affinity column followed by a XK26/60 Superdex 75 column [Trypanosoma brucei, Trypanosoma cruzi]
Names used: HisRS [Trypanosoma brucei, Trypanosoma cruzi]; Histidyl-tRNA synthetase [Trypanosoma brucei, Trypanosoma cruzi]

Banik, S.D.; Nandi, N. Aminoacylation reaction in the histidyl-tRNA synthetase: fidelity mechanism of the activation step (2010), J. Phys. Chem. B, 114, 2301-2311.
Organisms: Escherichia coli
Protein: hisS (P60906)
Natural substrates and products: ATP + L-histidine + tRNAHis -> AMP + diphosphate + L-histidyl-tRNAHis
Cofactors: ATP
Metals and ions: Mg2+
Subunits: oligomer
Names used: HisRS; Histidyl-tRNA synthetase

Casciola-Rosen, L. Histidyl-transfer RNA synthetase: A key participant in idiopathic inflammatory myopathies (2011), Arthritis Rheum., 63, 331-333.
Organisms: Homo sapiens, Mus musculus
Function: in idiopathic inflammatory myopathy, the aminoacyl-transfer RNA synthetases are targets of the autoimmune response. Among these antigens, antibodies against histidyl-transfer RNA synthetase are by far the most prominent found in 15-20% of myositis patients, and more strikingly, are detected in about 70% of patients with myositis and interstitial lung disease. Strong association of HisRS with interstitial lung disease in humans [Homo sapiens]; mouse HisRS without adjuvant, containing Toll-like receptor TLR-4, can induce sustained muscle inflammation and an adaptive immune response to HisRS. Mice lacking TLR-4 show that the ability of mouse HisRS to produce muscle inflammation does not require TLR-4 signaling, nor is it dependent on recognition of B cell and T cell receptors. When TLR-4-deficient animals are immunized with HisRS, they have a preserved inflammatory response in muscle but fail to generate a HisRS antibody response [Mus musculus]
Source tissue: lung [Mus musculus, Homo sapiens]; muscle [Mus musculus, Homo sapiens]
Names used: HisRS [Mus musculus, Homo sapiens]; histidyl-transfer RNA synthetase [Mus musculus, Homo sapiens]; Jo-1 [Homo sapiens]

Banik, S.D.; Nandi, N. Influence of the conserved active site residues of histidyl tRNA synthetase on the mechanism of aminoacylation reaction (2011), Biophys. Chem., 158, 61-72.
Organisms: Escherichia coli, Staphylococcus aureus, Thermus thermophilus
Reaction and mechanism: ATP + L-histidine + tRNAHis = AMP + diphosphate + L-histidyl-tRNAHis (relation between the conservation of active site residues and the molecular mechanism of aminoacylation reaction, relevant reaction coordinate and the orientation of the catalytic residue, Arg259, model of active site with the substrates, Mg2+ ions and water, overview. Calculation of the transition state structures of the activation step of aminoacylation reaction using the combined ab-initio/semi-empirical calculation) [Staphylococcus aureus, Thermus thermophilus, Escherichia coli]
Natural substrates and products: ATP + L-histidine + tRNAHis -> AMP + diphosphate + L-histidyl-tRNAHis [Staphylococcus aureus, Thermus thermophilus, Escherichia coli]
Cofactors: ATP [Staphylococcus aureus, Thermus thermophilus, Escherichia coli]
Metals and ions: Mg2+ (required, binding structure, overview) [Staphylococcus aureus, Thermus thermophilus, Escherichia coli]
Function: evolution (the conserved active site residues near the reaction center, Thr60, Val62, Pro82, Glu83, Gly84, Arg113, Gln127, Arg259, Gly260, Leu261, Ala284 and Ala306, which have a major role in the reaction mechanism and catalysis, retain their specific position and orientation relative to the substrate in the three species, Escherichia coli, Thermus thermophilus, and Staphylococcus aureus, modelling, reaction emchanism, detailed overview) [Staphylococcus aureus, Thermus thermophilus]; evolution (the conserved active site residues near the reaction center, Thr60, Val62, Pro82, Glu83, Gly84, Arg113, Gln127, Arg259, Gly260, Leu261, Ala284 and Ala306, which have a major role in the reaction mechanism and catalysis, retain their specific position and orientation relative to the substrate in the three species, Escherichia coli, Thermus thermophilus, and Staphylococcus aureus, modelling, reaction mechanism, detailed overview) [Escherichia coli]
Names used: histidyl tRNA synthetase [Staphylococcus aureus, Thermus thermophilus, Escherichia coli]